hsa-miR-15b-5p
Homo sapiens, DIANA-TarBase

Experimentally supported targets (406):
ABCC10, ABCF2, ABHD17B, ABI2, ABL2, ACP2, ACSL4, ADIPOR1, ADORA2B, AGO4, AKAP11, AKT3, ANAPC13, ANKRD12, ANKRD17, ANKRD36, ANXA4, APBB1, ARHGEF18, ARL2, ARL8B, ARMC1, ARMCX1, ARMCX2, ARPP19,
ARRDC4, ASB1, ASH1L, ATG9A, ATP13A3, ATP2A2, ATP2B1, ATP5MC3, ATXN7L3, B4GALT1, BACH1, BAZ2A, BCAP29, BCL2, BCL2L12, BDKRB2, BECN1, BLTP2, BLVRB, BTG2, CAB39, CACNA2D1, CACUL1, CALM1, CALR,
CAPRIN1, CCNA2, CCNC, CCND1, CCND2, CCNE1, CCT4, CD151, CD164, CD2AP, CD300A, CDC42, CDC42SE2, CDCA4, CDK6, CDV3, CELF1, CEMIP2, CHEK1, CIRBP, CLASP1, CLCN3, CLPX, CNBP, CNKSR3,
CNOT1, CNOT4, COIL, COL5A1, CPEB2, CREBBP, CREBRF, CRIM1, CRKL, CRYBG1, CTDSP2, CTSA, CXCL5, DDB1, DDX46, DENR, DESI1, DHFR, DHX15, DMXL2, DNAJA1, DNAJB4, DNAJC24, DNM1L, DSE,
DUSP2, DUSP6, DYRK1B, ECHDC1, EEF1A1, EIF2S3, EIF4A2, EIF5A, ELL2, ELMO2, EMC4, ERLIN2, FBN2, FBXW7, FEM1C, FGD4, FGF2, FLVCR2, FNBP4, FNDC3A, FOSL2, FOXK1, FRK, FRS2, FSTL1,
GBF1, GFPT1, GLCE, GNA13, GNB2, GOLT1B, GPBP1L1, GRB2, H2AC12, HAPSTR1, HDHD2, HINT1, HLA-DQA1, HMGA1, HNRNPDL, HPS3, HSD17B4, HSP90AB1, HSPA9, HTT, HYCC2, IFNGR2, IFT70B, IFT74, IKBKB,
IPO7, IPO8, IPO9, IRF2, ISYNA1, ITPR2, JKAMP, JMJD1C, KARS1, KATNAL1, KCNN4, KCTD10, KDM6A, KIAA1549L, KIF21A, KIF5B, KIFAP3, KLF5, KLF7, KMT2C, KMT2D, KPNB1, KRT18, KTN1, LAMC2,
LAMP2, LARGE2, LARP4, LARP4B, LATS1, LDAF1, LMAN1, LMO7, LRRC41, LRRC47, LRRK1, LTBP1, MACF1, MAFK, MAGED1, MAN1A1, MAP4, MAPK8, MAT2A, MBNL2, MCL1, METTL4, METTL9, MIB1, MIDEAS,
MIDN, MME, MNT, MOSPD2, MRPL1, MYADM, MYO19, MYO1G, MYO5B, N4BP1, NAPG, NARF, NAV1, NBPF1, NECTIN1, NF1, NFE2L1, NHLRC2, NIN, NLRP1, NOL4L, NSRP1, NUCKS1, NUDCD1, NUFIP2,
NUP210, ODC1, ORMDL3, OTUD4, PABPC4, PAFAH1B1, PAFAH1B2, PAG1, PALM2AKAP2, PAM, PARP16, PDCD4, PDE4DIP, PDGFC, PDIA6, PGRMC1, PHLDA3, PI4K2B, PIGB, PIK3CA, PINK1, PKM, PLAA, PLEKHA1, PLEKHM2,
PNPLA6, POLR2B, POLR2D, PPIG, PPIL2, PPP1CB, PPP2R1B, PPP2R5C, PPP4R3A, PPP4R3B, PPT1, PRKACA, PRKAR1A, PRKAR2A, PRKRA, PRR3, PRRC1, PRRC2C, PSAT1, PSD, PSKH1, PTPN3, PTPRF, PUM2, PURA,
QKI, RAB14, RACGAP1, RARS1, RASA1, RBL1, RBM26, RC3H2, RDH11, RECK, REEP5, RELCH, REV3L, RHBDD1, RNF138, RNF213, RPS25, RPS6KA3, RRAGA, RRAS2, RRM2B, RSBN1, RTCB, SACM1L, SCAMP2,
SEC23A, SEC61A1, SECISBP2L, SEMA4C, SEPTIN2, SF3B1, SGK1, SGPP2, SH3D19, SHISA5, SIK3, SKI, SLC15A4, SLC18A2, SLC1A5, SLC25A3, SLC30A8, SLC38A9, SLC39A14, SLC61A1, SLC6A5, SLC71A1, SLIT2, SMAD7, SMARCA4,
SMC3, SMTN, SMURF2, SNRK, SOBP, SOCS6, SOX5, SP1, SPPL2B, SRPRA, ST8SIA3, STARD13, STK38, SVIP, TAPT1, TATDN2, TBL1XR1, TBL3, TBP, TCP1, TEX261, TFCP2, TFG, TIGAR, TLE4,
TLK1, TMED7, TMEM43, TMTC3, TNRC6A, TOGARAM2, TRAM1, TRIM33, TRIM35, TRIM44, TRRAP, TSC22D2, TSLIG3A, TSPAN3, TTK, TUBA1A, TXLNA, U2SURP, UBA6, UBE2QL1, UBE2T, UBE3A, UBE4B, UBLCP1, UBR3,
UBR4, UNC13A, USP42, UVSSA, VAMP7, VCP, VDAC3, VEGFA, VPS13A, VPS13B, VTCN1, WEE1, WIPI2, WNT9A, WSB1, WTAP, XPO1, XPO7, YAP1, ZBED5, ZC3H11A, ZCCHC2, ZCCHC3, ZFHX3, ZFYVE1,
ZMAT3, ZNF181, ZNF217, ZNF281, ZSWIM6, ZW10
